Data on one enzyme class from the literature (BRENDA)
Reaction: S-adenosyl-L-methionine + guanine1835 in 23S rRNA = S-adenosyl-L-homocysteine + N2-methylguanine1835 in 23S rRNA

Reaction and mechanism:
- S-adenosyl-L-methionine + guanine1835 in 23S rRNA = S-adenosyl-L-homocysteine + N2-methylguanine1835 in 23S rRNA (catalytic mechanism, overview); Escherichia coli [Zhang 2012]

Natural substrates and products:
- molecular modeling of RlmG-AdoMet-rRNA complex; Escherichia coli [Zhang 2012]
- S-adenosyl-L-methionine + guanine1835 in 23S rRNA -> S-adenosyl-L-homocysteine + N2-methylguanine1835 in 23S rRNA; Escherichia coli [Sergiev 2007, Zhang 2012]
- S-adenosyl-L-methionine + guanine1835 in 23S rRNA -> S-adenosyl-L-homocysteine + N2-methylguanine1835 in 23S rRNA (m2G1835 is located at ribosomal subunits 50S and 30S interface); Escherichia coli [Osterman 2011]
- S-adenosyl-L-methionine + guanine1835 in 23S rRNA -> S-adenosyl-L-homocysteine + N2-methylguanine1835 in 23S rRNA (the nucleotide m2G1835 is located in a functionally extremely important region of the ribosome, being located within intersubunit bridges of group B2); Escherichia coli [Sergiev 2006]

Substrates and products:
- S-adenosyl-L-methionine + guanine1835 in 23S rRNA -> S-adenosyl-L-homocysteine + N2-methylguanine1835 in 23S rRNA; Escherichia coli [Osterman 2011]
- S-adenosyl-L-methionine + guanine1835 in 23S rRNA -> S-adenosyl-L-homocysteine + N2-methylguanine1835 in 23S rRNA (RlmG possessing an additional RNA-binding domain act on naked ribosomal RNA or early assembly intermediates in the cell); Escherichia coli [Sergiev 2007]
- S-adenosyl-L-methionine + guanine1835 in 23S rRNA -> S-adenosyl-L-homocysteine + N2-methylguanine1835 in 23S rRNA (recombinant YgjO protein is able to methylate in vitro protein-free 23S rRNA, but not assembled 50S subunits purified from the ygjO knock-out strain); Escherichia coli [Sergiev 2006]

Cofactors:
- S-adenosyl-L-methionine; Escherichia coli [Osterman 2011]
- S-adenosyl-L-methionine (binds in the active site of the C-terminal domain, structure, overview); Escherichia coli [Zhang 2012]

Metals and ions:
- Mg2+ (required); Escherichia coli [Osterman 2011]

Function:
- RlmG possesses two homologous domains: the N-terminal domain in the recognition and binding of the substrate, and the C-terminal domain in S-adenosyl-L-methionine-binding and the catalytic process. The N-terminal domain can bind RNA independently and RNA binding is achieved by the N-terminal domain, accomplished by a coordinating role of the C-terminal domain, modeling of the RlmG-AdoMet-RNA complex, overview. RlmG may unfold its substrate RNA in the positively charged cleft between the NTD and CTD, and then G1835 disengages from its Watson-Crick pairing with C1905 and flips out to insert into the active site; Escherichia coli [Zhang 2012]
- malfunction (absence of 23S rRNA nucleotide G1835 methylation does not influence the fidelity of translation or ribosome interaction with translation GTPases and decreases bacterial cell survival at osmotic and oxidative stress. Cells devoid of the rlmG gene are hypersensitive to osmotic and oxidative stress); Escherichia coli [Osterman 2011]
- malfunction (knock-out of the ygjO gene leads to loss of modification at G1835. Lack of the G1835 methylation causes growth retardation, especially at temperatures higher than optimal and in poor media); Escherichia coli [Sergiev 2006]
- malfunction (lack of G1835 methylation in rlmG(ygjO) knockout strain does not lead to significant growth retardation at the optimal growth conditions. However, in the poor medium and at elevated temperature, the rlmG(ygjO) knockout strain has significantly decreased fitness); Escherichia coli [Sergiev 2007]
- physiological function (RlmG is a specific S-adenosyl-L-methionine-dependent methyltransferase responsible for N2-methylation of G1835 in 23S rRNA of Escherichia coli. Methylation of m2G1835 specifically enhances association of ribosomal subunits and provides a significant advantage for bacteria in osmotic and oxidative stress); Escherichia coli [Zhang 2012]
- physiological function (methylation of 23S rRNA nucleotide m2G1835 is important for association of ribosomal subunits. Methylation of G1835 provides a significant advantage for bacteria at osmotic and oxidative stress); Escherichia coli [Osterman 2011]

Variants:
- construction of two deletion mutants corresponding to the isolated N-terminal domain and C-terminal domain; Escherichia coli [Zhang 2012]
- generation of rlmG knock-out cells, ribosomes purified from the rlmG knockout strain do not have methyl group attached to nucleotide G1835 of the 23S rRNA; Escherichia coli [Osterman 2011]

Subunits:
- RlmG possesses two homologous domains: the N-terminal domain in the recognition and binding of the substrate, and the C-terminal domain in S-adenosyl-L-methionine-binding and the catalytic process. The N-terminal domain can bind RNA independently and RNA binding is achieved by the N-terminal domain, accomplished by a coordinating role of the C-terminal domain; Escherichia coli [Zhang 2012]
- x * 71000, SDS-PAGE; Escherichia coli [Sergiev 2006]
- monomer (monomer status of RlmG in solution); Escherichia coli [Zhang 2012]

Molecular weight:
- 71000 Da (x * 71000, SDS-PAGE); Escherichia coli [Sergiev 2006]

Crystal structure:
- RlmG in complex with S-adenosyl-L-methionine, sitting drop vapor diffusion method, room temperature, mixture of RlmG with S-adenosyl-L-methionine in solution 0.2 M Tris, pH 7.5, and 5% w/v PEG 8000 with the addition of 1% w/v protamine sulfate, and 0.02 M HEPES sodium, pH 6.8, 3-4 days, X-ray diffraction structure determination and analysis at 2.3 A resolution, single-wavelength anomalous dispersion; Escherichia coli [Zhang 2012]

Cloning:
- expression of C-terminally His6-tagged full-length enzyme, expression of the C-terminal domain and the N-terminal domain as SUMO fusion proteins, the C-terminal domain is unstable after detagging through ubiquitin-like-specific protease 1 cleavage, while the N-terminal domain is stable; Escherichia coli [Zhang 2012]
- recombinant YgjO protein carrying a C-terminal GFP-His6-tag is expressed in Escherichia coli; Escherichia coli [Sergiev 2006]

Enzyme: EC 2.1.1.174: 23S rRNA (guanine1835-N2)-methyltransferase.
Class: Transferases > Transferring one-carbon groups > Methyltransferases
Synonyms: 23S rRNA methyltransferase, m2G1835, N2-methyltransferase RlmG, ribosomal RNA large subunit methyltransferase G, RlmG, ygjO
Protein:
- gene rlmG; Escherichia coli [Osterman 2011]
- rlmG (P42596) (gene rlmG); Escherichia coli [Zhang 2012]
- rlmG (Q0T0I4); Escherichia coli [Sergiev 2006, Sergiev 2007]
Names used:
- 23S rRNA methyltransferase; Escherichia coli [Zhang 2012]
- m2G1835; Escherichia coli [Zhang 2012]
- N2-methyltransferase RlmG; Escherichia coli [Osterman 2011]
- ribosomal RNA large subunit methyltransferase G; Escherichia coli [Sergiev 2006, Sergiev 2007]
- RlmG; Escherichia coli [Sergiev 2006, Sergiev 2007, Osterman 2011, Zhang 2012]
- ygjO; Escherichia coli [Sergiev 2006, Sergiev 2007]

References:
[Sergiev 2006] Sergiev, P.V.; Lesnyak, D.V.; Bogdanov, A.A.; Dontsova, O.A. Identification of Escherichia coli m2G methyltransferases: II. The ygjO gene encodes a methyltransferase specific for G1835 of the 23 S rRNA (2006), J. Mol. Biol., 364, 26-31.
[Sergiev 2007] Sergiev, P.V.; Bogdanov, A.A.; Dontsova, O.A. Ribosomal RNA guanine-(N2)-methyltransferases and their targets (2007), Nucleic Acids Res., 35, 2295-2301.
[Osterman 2011] Osterman, I.A.; Sergiev, P.V.; Tsvetkov, P.O.; Makarov, A.A.; Bogdanov, A.A.; Dontsova, O.A. Methylated 23S rRNA nucleotide m2G1835 of Escherichia coli ribosome facilitates subunit association (2011), Biochimie, 93, 725-729.
[Zhang 2012] Zhang, H.; Gao, Z.Q.; Wei, Y.; Wang, W.J.; Liu, G.F.; Shtykova, E.V.; Xu, J.H.; Dong, Y.H. Structural insights into the function of 23S rRNA methyltransferase RlmG (m2G1835) from Escherichia coli (2012), RNA, 18, 1500-1509.